Characterised fungal biosynthetic genes: elsinochromes (FunBGCs)

Organism: Elsinoe fawcettii

Genes, in cluster order
- TSF1 (ABZ01831.1; 959 aa, +): transcription factor TSF1

References: PMID 18957608